Pathway figure: Epigenetic Modifiers: Anti-Neoplastic Drugs With Immunomodulating Potential
Paper: Epigenetic Modifiers: Anti-Neoplastic Drugs With Immunomodulating Potential. Ken Maes, et al. Front Immunol. 2021;12:652160. PMC8042276, F4
Automatic matches of the figure's words to Homo sapiens gene names (unchecked): CD4, EZH2, KDM6B, HDAC1, HDAC11, DNMT3A, GATA3, EOMES, TBX21, IFNG, FOXP3, SMAD2, SMAD3, IL17A, SIRT1, HDAC5, TET2, 108348016

Caption: Epigenetic regulation of CD4+ T cell differentiation. CD4+ T cell memory formation: During memory formation, remodeling of H3K4 methylation (green) marks takes place together with the removal of repressive H3K27me3 (red) marks in genes of the JAK-STAT pathway. Moreover, permissive H3K4me3 (green) and H3K27Ac (purple) marks are present in genes related to CD4+ T cell function. CD4+ T cell polarization: TH1 polarization is controlled by EZH2 that silences TH2-related genes and vice versa. KDM6B favors TH1 polarization by positive regulation of TH1-related genes while KMT1E negatively regulates IFNG and Tbx21 (T-bet) gene expression. HDAC1 and 11 are general inhibitors of CD4+ T cell function through silencing of cytokine production, Eomes and Tbx21 (T-bet). Epigenetic regulation of FOXP3 expression in Treg: FOXP3 expression is regulated by epigenetic processes in Treg including (i) exchange of repressive HDAC5 and SIRT 1 for a permissive CPB/p300 (HAT) complex, (ii) permissive H3K4me3 (green) and H3 lysine acetylation (purple) in a TGFβ response element (CNS1), (iii) TET2 dependent DNA demethylation of a 5’UTR region (CNS2), and (iii) H3K4me1/2 poised state of CNS3 needed for Foxp3 expression. HDAC1, 11 and DNMT3A represent potential targets to improve CD4+ T cell anti-tumor immunity.
